Type: microRNA
Organism: Homo sapiens

Targets:
[this microRNA] destabilizes ZEB1 by post transcriptional regulation. PMID 18376396
[this microRNA] destabilizes ZEB2 by post transcriptional regulation. PMID 18376396

Regulator: hsa-miR-200a-3p
Identifier: URS000008DA94_9606